# PCDHGB3
Type: protein
Organism: Homo sapiens
Identifier: Q9Y5G1
Protein name: Protocadherin gamma-B3

Curated causal relations that act on it:
1. PCDHA10 (Protocadherin alpha-10) up-regulates the activity of PCDHGB3 by binding.
  Evidence (PMID 16697637; Homo sapiens, central nervous system): The clustered protocadherins comprise the largest subfamily of the cadherin superfamily and are predominantly expressed in the nervous system. Pcdh-alpha proteins interact with beta1-integrin to promote cell adhesion. They also form oligomers with Pcdh-gamma proteins at the same membrane sites.
2. PCDHA2 (Protocadherin alpha-2) up-regulates the activity of PCDHGB3 by binding.
  Evidence (PMID 16697637; Homo sapiens, central nervous system): The clustered protocadherins comprise the largest subfamily of the cadherin superfamily and are predominantly expressed in the nervous system. Pcdh-alpha proteins interact with beta1-integrin to promote cell adhesion. They also form oligomers with Pcdh-gamma proteins at the same membrane sites.